9 reactions in ModelSEED biochemistry, ordered through shared intermediates.

1. rxn26375 | tRNA dimethylallyltransferase | DMAPP + tRNA-Holder <=> PPi + tRNA-Containing-6Isopentenyladenosine | EC 2.5.1.75
2. rxn23958 | RXN-4544.c | tRNA-Containing-6Isopentenyladenosine <=> Cis-Prenyl-tRNAs
3. rxn23959 | RXN-4545.c | Cis-Prenyl-tRNAs <=> cis-Zeatin riboside monophosphate
4. rxn07868 | R08079 | H2O + cis-Zeatin riboside monophosphate => Phosphate + cis-Zeatin riboside | dG'0 -3.3 +/- 1.5 kcal/mol (dGPredictor)
5. rxn07869 | R08080 | H2O + cis-Zeatin riboside <=> D-Ribose + cis-Zeatin | dG'0 -0.7 +/- 0.7 kcal/mol (eQuilibrator)
6. rxn15720 | R08080 | H2O + cis-Zeatin riboside <=> cis-Zeatin + beta-D-Ribofuranose | dG'0 -3.1 +/- 0.5 kcal/mol (eQuilibrator)
7. rxn23957 | RXN-4541.c | H2O + cis-Zeatin riboside <=> cis-Zeatin + RIBOSE | dG'0 -2.6 +/- 0.5 kcal/mol (eQuilibrator)
8. rxn41166 | unnamed reaction | DMAPP + 16S-rRNA-adenine1408 <=> PPi + N-6-isopentyl adenosine-37 tRNA | EC 2.5.1.75
9. rxn46037 | unnamed reaction | O2 + Donor-H2 + N-6-isopentyl adenosine-37 tRNA <=> H2O + Acceptor + Cis-Prenyl-tRNAs

The MetaCyc pathway above is cis-zeatin biosynthesis.
Classes: Cytokinin Biosynthesis; Plant Hormone Biosynthesis; Hormone Biosynthesis